A KEGG ortholog group

Name of this ortholog: potassium large conductance calcium-activated channel auxiliary gamma subunit LRRC26
KEGG ortholog K28881
Symbol: LRRC26

[Genes in model organisms]
  Homo sapiens (human): LRRC26
